Pathway: ergosterol biosynthesis
Organism: Aspergillus fumigatus (strain ATCC MYA-4609 / CBS 101355 / FGSC A1100 / Af293) (Neosartorya fumigata) (part 2 of 2)

Class: Steroid metabolism

Member: Sterol-4-alpha-carboxylate 3-dehydrogenase erg26, decarboxylating, gene erg26, UniProt Q4X017, EC 1.1.1.-
  Location: Endoplasmic reticulum membrane; Peripheral membrane protein
  Function: Sterol-C4-methyl oxidase; part of the third module of ergosterol biosynthesis pathway that includes the late steps of the pathway (By similarity). Erg26 is a catalytic component of the C-4 demethylation complex that catalyzes the conversion of 4,4-dimethylfecosterol into fecosterol via 4-methylfecosterol (By similarity). The third module or late pathway involves the ergosterol synthesis itself through consecutive reactions that mainly occur in the endoplasmic reticulum (ER) membrane. Firstly, the squalene synthase erg9 catalyzes the condensation of 2 farnesyl pyrophosphate moieties to form squalene, which is the precursor of all steroids. Squalene synthase is crucial for balancing the incorporation of farnesyl diphosphate (FPP) into sterol and nonsterol isoprene synthesis. Secondly, squalene is converted into lanosterol by the consecutive action of the squalene epoxidase erg1 and the lanosterol synthase erg7. Then, the delta(24)-sterol C-methyltransferase erg6 methylates lanosterol at C-24 to produce eburicol. Eburicol is the substrate of the sterol 14-alpha demethylase encoded by cyp51A and cyp51B, to yield 4,4,24-trimethyl ergosta-8,14,24(28)-trienol. The C-14 reductase erg24 then reduces the C14=C15 double bond which leads to 4,4-dimethylfecosterol. A sequence of further demethylations at C-4, involving the C-4 demethylation complex containing the C-4 methylsterol oxidases erg25A or erg25B, the sterol-4-alpha-carboxylate 3-dehydrogenase erg26 and the 3-keto-steroid reductase erg27, leads to the production of fecosterol via 4-methylfecosterol. The C-8 sterol isomerase erg2 then catalyzes the reaction which results in unsaturation at C-7 in the B ring of sterols and thus converts fecosterol to episterol. The sterol-C5-desaturase erg3B then catalyzes the introduction of a C-5 double bond in the B ring to produce 5-dehydroepisterol. The 2 other sterol-C5-desaturases, erg3A and erg3C, seem to be less important in ergosterol biosynthesis. The C-22 sterol desaturase erg5 further converts 5-dehydroepisterol into ergosta-5,7,22,24(28)-tetraen-3beta-ol by forming the C-22(23) double bond in the sterol side chain. Finally, ergosta-5,7,22,24(28)-tetraen-3beta-ol is substrate of the C-24(28) sterol reductases erg4A and erg4B to produce ergosterol. Possible alternative sterol biosynthetic pathways might exist from fecosterol to ergosterol, depending on the activities of the erg3 isoforms (Probable) (PubMed:18191972).
  Evidence for the pathway: by similarity
Member: 3-keto-steroid reductase erg27, gene erg27, UniProt Q4WQ42, EC 1.1.1.-
  Location: Endoplasmic reticulum membrane; Peripheral membrane protein. Lipid droplet
  Function: Sterol-C4-methyl oxidase; part of the third module of ergosterol biosynthesis pathway that includes the late steps of the pathway (By similarity). Erg27 is a catalytic component of the C-4 demethylation complex that catalyzes the conversion of 4,4-dimethylfecosterol into fecosterol via 4-methylfecosterol (By similarity). The third module or late pathway involves the ergosterol synthesis itself through consecutive reactions that mainly occur in the endoplasmic reticulum (ER) membrane. Firstly, the squalene synthase erg9 catalyzes the condensation of 2 farnesyl pyrophosphate moieties to form squalene, which is the precursor of all steroids. Squalene synthase is crucial for balancing the incorporation of farnesyl diphosphate (FPP) into sterol and nonsterol isoprene synthesis. Secondly, squalene is converted into lanosterol by the consecutive action of the squalene epoxidase erg1 and the lanosterol synthase erg7. Then, the delta(24)-sterol C-methyltransferase erg6 methylates lanosterol at C-24 to produce eburicol. Eburicol is the substrate of the sterol 14-alpha demethylase encoded by cyp51A and cyp51B, to yield 4,4,24-trimethyl ergosta-8,14,24(28)-trienol. The C-14 reductase erg24 then reduces the C14=C15 double bond which leads to 4,4-dimethylfecosterol. A sequence of further demethylations at C-4, involving the C-4 demethylation complex containing the C-4 methylsterol oxidases erg25A or erg25B, the sterol-4-alpha-carboxylate 3-dehydrogenase erg26 and the 3-keto-steroid reductase erg27, leads to the production of fecosterol via 4-methylfecosterol. The C-8 sterol isomerase erg2 then catalyzes the reaction which results in unsaturation at C-7 in the B ring of sterols and thus converts fecosterol to episterol. The sterol-C5-desaturase erg3B then catalyzes the introduction of a C-5 double bond in the B ring to produce 5-dehydroepisterol. The 2 other sterol-C5-desaturases, erg3A and erg3C, seem to be less important in ergosterol biosynthesis. The C-22 sterol desaturase erg5 further converts 5-dehydroepisterol into ergosta-5,7,22,24(28)-tetraen-3beta-ol by forming the C-22(23) double bond in the sterol side chain. Finally, ergosta-5,7,22,24(28)-tetraen-3beta-ol is substrate of the C-24(28) sterol reductases erg4A and erg4B to produce ergosterol. Possible alternative sterol biosynthetic pathways might exist from fecosterol to ergosterol, depending on the activities of the erg3 isoforms (Probable) (PubMed:18191972).
  Evidence for the pathway: by similarity
Member: Delta(7)-sterol 5(6)-desaturase erg3B, gene erg3B, UniProt Q4WIX5, EC 1.14.19.-
  Cofactors: Fe cation
  Location: Endoplasmic reticulum membrane; Multi-pass membrane protein
  Function: Delta(7)-sterol 5(6)-desaturase; part of the third module of ergosterol biosynthesis pathway that includes the late steps of the pathway (PubMed:16436696, PubMed:18191972). Erg3B catalyzes the introduction of a C-5 double bond in the B ring to produce 5-dehydroepisterol (PubMed:16436696, PubMed:18191972). The third module or late pathway involves the ergosterol synthesis itself through consecutive reactions that mainly occur in the endoplasmic reticulum (ER) membrane. Firstly, the squalene synthase erg9 catalyzes the condensation of 2 farnesyl pyrophosphate moieties to form squalene, which is the precursor of all steroids. Squalene synthase is crucial for balancing the incorporation of farnesyl diphosphate (FPP) into sterol and nonsterol isoprene synthesis. Secondly, squalene is converted into lanosterol by the consecutive action of the squalene epoxidase erg1 and the lanosterol synthase erg7. Then, the delta(24)-sterol C-methyltransferase erg6 methylates lanosterol at C-24 to produce eburicol. Eburicol is the substrate of the sterol 14-alpha demethylase encoded by cyp51A and cyp51B, to yield 4,4,24-trimethyl ergosta-8,14,24(28)-trienol. The C-14 reductase erg24 then reduces the C14=C15 double bond which leads to 4,4-dimethylfecosterol. A sequence of further demethylations at C-4, involving the C-4 demethylation complex containing the C-4 methylsterol oxidases erg25A or erg25B, the sterol-4-alpha-carboxylate 3-dehydrogenase erg26 and the 3-keto-steroid reductase erg27, leads to the production of fecosterol via 4-methylfecosterol. The C-8 sterol isomerase erg2 then catalyzes the reaction which results in unsaturation at C-7 in the B ring of sterols and thus converts fecosterol to episterol. The sterol-C5-desaturase erg3B then catalyzes the introduction of a C-5 double bond in the B ring to produce 5-dehydroepisterol. The 2 other sterol-C5-desaturases, erg3A and erg3C, seem to be less important in ergosterol biosynthesis. The C-22 sterol desaturase erg5 further converts 5-dehydroepisterol into ergosta-5,7,22,24(28)-tetraen-3beta-ol by forming the C-22(23) double bond in the sterol side chain. Finally, ergosta-5,7,22,24(28)-tetraen-3beta-ol is substrate of the C-24(28) sterol reductases erg4A and erg4B to produce ergosterol. Possible alternative sterol biosynthetic pathways might exist from fecosterol to ergosterol, depending on the activities of the erg3 isoforms (Probable) (PubMed:16110826, PubMed:18191972).
  Evidence for the pathway: experimental (PMID:16436696, PMID:18191972)
Member: Delta(24(24(1)))-sterol reductase erg4A, gene erg4A, UniProt Q4WW43, EC 1.3.1.71
  ergosta-5,7,22,24(28)-tetraen-3beta-ol + NADPH + H(+) => ergosterol + NADP(+) [RHEA:18501] PMID:27986720
  Location: Endoplasmic reticulum membrane; Multi-pass membrane protein
  Evidence for the pathway: curator inference (PMID:16110826)
Member: Delta(24(24(1)))-sterol reductase erg4B, gene erg4B, UniProt Q4WJ59, EC 1.3.1.71
  ergosta-5,7,22,24(28)-tetraen-3beta-ol + NADPH + H(+) => ergosterol + NADP(+) [RHEA:18501] PMID:27986720
  Location: Endoplasmic reticulum membrane; Multi-pass membrane protein
  Evidence for the pathway: curator inference (PMID:16110826)
Member: C-22 sterol desaturase erg5, gene erg5, UniProt Q4WK25, EC 1.14.19.41
  5-dehydroepisterol + NADPH + O2 + H(+) => ergosta-5,7,22,24(28)-tetraen-3beta-ol + NADP(+) + 2 H2O [RHEA:33467]
  Cofactors: heme
  Location: Endoplasmic reticulum membrane; Single-pass membrane protein
  Function: C-22 sterol desaturase; part of the third module of ergosterol biosynthesis pathway that includes the late steps of the pathway (Probable) (PubMed:16110826). Erg5 converts 5-dehydroepisterol into ergosta-5,7,22,24(28)-tetraen-3beta-ol by forming the C-22(23) double bond in the sterol side chain (By similarity). The third module or late pathway involves the ergosterol synthesis itself through consecutive reactions that mainly occur in the endoplasmic reticulum (ER) membrane. Firstly, the squalene synthase erg9 catalyzes the condensation of 2 farnesyl pyrophosphate moieties to form squalene, which is the precursor of all steroids. Squalene synthase is crucial for balancing the incorporation of farnesyl diphosphate (FPP) into sterol and nonsterol isoprene synthesis. Secondly, squalene is converted into lanosterol by the consecutive action of the squalene epoxidase erg1 and the lanosterol synthase erg7. Then, the delta(24)-sterol C-methyltransferase erg6 methylates lanosterol at C-24 to produce eburicol. Eburicol is the substrate of the sterol 14-alpha demethylase encoded by cyp51A and cyp51B, to yield 4,4,24-trimethyl ergosta-8,14,24(28)-trienol. The C-14 reductase erg24 then reduces the C14=C15 double bond which leads to 4,4-dimethylfecosterol. A sequence of further demethylations at C-4, involving the C-4 demethylation complex containing the C-4 methylsterol oxidases erg25A or erg25B, the sterol-4-alpha-carboxylate 3-dehydrogenase erg26 and the 3-keto-steroid reductase erg27, leads to the production of fecosterol via 4-methylfecosterol. The C-8 sterol isomerase erg2 then catalyzes the reaction which results in unsaturation at C-7 in the B ring of sterols and thus converts fecosterol to episterol. The sterol-C5-desaturase erg3B then catalyzes the introduction of a C-5 double bond in the B ring to produce 5-dehydroepisterol. The 2 other sterol-C5-desaturases, erg3A and erg3C, seem to be less important in ergosterol biosynthesis. The C-22 sterol desaturase erg5 further converts 5-dehydroepisterol into ergosta-5,7,22,24(28)-tetraen-3beta-ol by forming the C-22(23) double bond in the sterol side chain. Finally, ergosta-5,7,22,24(28)-tetraen-3beta-ol is substrate of the C-24(28) sterol reductases erg4A and erg4B to produce ergosterol. Possible alternative sterol biosynthetic pathways might exist from fecosterol to ergosterol, depending on the activities of the erg3 isoforms (Probable) (PubMed:16110826, PubMed:18191972).
  Evidence for the pathway: curator inference (PMID:16110826)
Member: Sterol 24-C-methyltransferase erg6, gene erg6, UniProt Q4W9V1, EC 2.1.1.-
  lanosterol + S-adenosyl-L-methionine => eburicol + S-adenosyl-L-homocysteine + H(+) [RHEA:52652] PMID:28224386
  Regulation: Specific and total activity is decreased in presence of alpha-bisabolol.
  Location: Microsome. Mitochondrion
  Evidence for the pathway: curator inference (PMID:16110826, PMID:18191972)
Member: Lanosterol synthase erg7A, gene erg7A, UniProt Q4WES9, EC 5.4.99.7
  (S)-2,3-epoxysqualene => lanosterol [RHEA:14621]
  Location: Lipid droplet. Endoplasmic reticulum membrane; Peripheral membrane protein
  Function: Lanosterol synthase; part of the third module of ergosterol biosynthesis pathway that includes the late steps of the pathway (By similarity). ERG7A and ERG7B catalyze the cyclization of (S)-2,3 oxidosqualene to lanosterol, a reaction that forms the sterol core (By similarity). The third module or late pathway involves the ergosterol synthesis itself through consecutive reactions that mainly occur in the endoplasmic reticulum (ER) membrane. Firstly, the squalene synthase erg9 catalyzes the condensation of 2 farnesyl pyrophosphate moieties to form squalene, which is the precursor of all steroids. Squalene synthase is crucial for balancing the incorporation of farnesyl diphosphate (FPP) into sterol and nonsterol isoprene synthesis. Secondly, squalene is converted into lanosterol by the consecutive action of the squalene epoxidase erg1 and the lanosterol synthase erg7. Then, the delta(24)-sterol C-methyltransferase erg6 methylates lanosterol at C-24 to produce eburicol. Eburicol is the substrate of the sterol 14-alpha demethylase encoded by cyp51A and cyp51B, to yield 4,4,24-trimethyl ergosta-8,14,24(28)-trienol. The C-14 reductase erg24 then reduces the C14=C15 double bond which leads to 4,4-dimethylfecosterol. A sequence of further demethylations at C-4, involving the C-4 demethylation complex containing the C-4 methylsterol oxidases erg25A or erg25B, the sterol-4-alpha-carboxylate 3-dehydrogenase erg26 and the 3-keto-steroid reductase erg27, leads to the production of fecosterol via 4-methylfecosterol. The C-8 sterol isomerase erg2 then catalyzes the reaction which results in unsaturation at C-7 in the B ring of sterols and thus converts fecosterol to episterol. The sterol-C5-desaturase erg3B then catalyzes the introduction of a C-5 double bond in the B ring to produce 5-dehydroepisterol. The 2 other sterol-C5-desaturases, erg3A and erg3C, seem to be less important in ergosterol biosynthesis. The C-22 sterol desaturase erg5 further converts 5-dehydroepisterol into ergosta-5,7,22,24(28)-tetraen-3beta-ol by forming the C-22(23) double bond in the sterol side chain. Finally, ergosta-5,7,22,24(28)-tetraen-3beta-ol is substrate of the C-24(28) sterol reductases erg4A and erg4B to produce ergosterol. Possible alternative sterol biosynthetic pathways might exist from fecosterol to ergosterol, depending on the activities of the erg3 isoforms (Probable) (PubMed:16110826, PubMed:18191972).
  Evidence for the pathway: curator inference (PMID:16110826)
Member: Lanosterol synthase erg7B, gene erg7B, UniProt Q4WQ95, EC 5.4.99.7
  (S)-2,3-epoxysqualene => lanosterol [RHEA:14621]
  Location: Lipid droplet. Endoplasmic reticulum membrane; Peripheral membrane protein
  Function: Lanosterol synthase; part of the third module of ergosterol biosynthesis pathway that includes the late steps of the pathway (By similarity). ERG7A and ERG7B catalyze the cyclization of (S)-2,3 oxidosqualene to lanosterol, a reaction that forms the sterol core (By similarity). The third module or late pathway involves the ergosterol synthesis itself through consecutive reactions that mainly occur in the endoplasmic reticulum (ER) membrane. Firstly, the squalene synthase erg9 catalyzes the condensation of 2 farnesyl pyrophosphate moieties to form squalene, which is the precursor of all steroids. Squalene synthase is crucial for balancing the incorporation of farnesyl diphosphate (FPP) into sterol and nonsterol isoprene synthesis. Secondly, squalene is converted into lanosterol by the consecutive action of the squalene epoxidase erg1 and the lanosterol synthase erg7. Then, the delta(24)-sterol C-methyltransferase erg6 methylates lanosterol at C-24 to produce eburicol. Eburicol is the substrate of the sterol 14-alpha demethylase encoded by cyp51A and cyp51B, to yield 4,4,24-trimethyl ergosta-8,14,24(28)-trienol. The C-14 reductase erg24 then reduces the C14=C15 double bond which leads to 4,4-dimethylfecosterol. A sequence of further demethylations at C-4, involving the C-4 demethylation complex containing the C-4 methylsterol oxidases erg25A or erg25B, the sterol-4-alpha-carboxylate 3-dehydrogenase erg26 and the 3-keto-steroid reductase erg27, leads to the production of fecosterol via 4-methylfecosterol. The C-8 sterol isomerase erg2 then catalyzes the reaction which results in unsaturation at C-7 in the B ring of sterols and thus converts fecosterol to episterol. The sterol-C5-desaturase erg3B then catalyzes the introduction of a C-5 double bond in the B ring to produce 5-dehydroepisterol. The 2 other sterol-C5-desaturases, erg3A and erg3C, seem to be less important in ergosterol biosynthesis. The C-22 sterol desaturase erg5 further converts 5-dehydroepisterol into ergosta-5,7,22,24(28)-tetraen-3beta-ol by forming the C-22(23) double bond in the sterol side chain. Finally, ergosta-5,7,22,24(28)-tetraen-3beta-ol is substrate of the C-24(28) sterol reductases erg4A and erg4B to produce ergosterol. Possible alternative sterol biosynthetic pathways might exist from fecosterol to ergosterol, depending on the activities of the erg3 isoforms (Probable) (PubMed:16110826, PubMed:18191972).
  Evidence for the pathway: curator inference (PMID:16110826)
Member: Squalene synthase erg9, gene erg9, UniProt Q4WAG4, EC 2.5.1.21
  2 (2E,6E)-farnesyl diphosphate + NADH + H(+) => squalene + 2 diphosphate + NAD(+) [RHEA:32299]
  2 (2E,6E)-farnesyl diphosphate + NADPH + H(+) => squalene + 2 diphosphate + NADP(+) [RHEA:32295]
  Cofactors: Mg(2+)
  Location: Endoplasmic reticulum membrane; Single-pass membrane protein. Microsome
  Function: Squalene synthase; part of the third module of ergosterol biosynthesis pathway that includes the late steps of the pathway (Probable) (PubMed:16110826). Erg9 produces squalene from 2 farnesyl pyrophosphate moieties (By similarity). The third module or late pathway involves the ergosterol synthesis itself through consecutive reactions that mainly occur in the endoplasmic reticulum (ER) membrane. Firstly, the squalene synthase erg9 catalyzes the condensation of 2 farnesyl pyrophosphate moieties to form squalene, which is the precursor of all steroids. Squalene synthase is crucial for balancing the incorporation of farnesyl diphosphate (FPP) into sterol and nonsterol isoprene synthesis. Secondly, squalene is converted into lanosterol by the consecutive action of the squalene epoxidase erg1 and the lanosterol synthase erg7. Then, the delta(24)-sterol C-methyltransferase erg6 methylates lanosterol at C-24 to produce eburicol. Eburicol is the substrate of the sterol 14-alpha demethylase encoded by cyp51A and cyp51B, to yield 4,4,24-trimethyl ergosta-8,14,24(28)-trienol. The C-14 reductase erg24 then reduces the C14=C15 double bond which leads to 4,4-dimethylfecosterol. A sequence of further demethylations at C-4, involving the C-4 demethylation complex containing the C-4 methylsterol oxidases erg25A or erg25B, the sterol-4-alpha-carboxylate 3-dehydrogenase erg26 and the 3-keto-steroid reductase erg27, leads to the production of fecosterol via 4-methylfecosterol. The C-8 sterol isomerase erg2 then catalyzes the reaction which results in unsaturation at C-7 in the B ring of sterols and thus converts fecosterol to episterol. The sterol-C5-desaturase erg3B then catalyzes the introduction of a C-5 double bond in the B ring to produce 5-dehydroepisterol. The 2 other sterol-C5-desaturases, erg3A and erg3C, seem to be less important in ergosterol biosynthesis. The C-22 sterol desaturase erg5 further converts 5-dehydroepisterol into ergosta-5,7,22,24(28)-tetraen-3beta-ol by forming the C-22(23) double bond in the sterol side chain. Finally, ergosta-5,7,22,24(28)-tetraen-3beta-ol is substrate of the C-24(28) sterol reductases erg4A and erg4B to produce ergosterol. Possible alternative sterol biosynthetic pathways might exist from fecosterol to ergosterol, depending on the activities of the erg3 isoforms (Probable) (PubMed:16110826, PubMed:18191972).
  Evidence for the pathway: curator inference (PMID:16110826)
